A compound

Properties
- Formula: C44H57CoN4O14
- Exact mass: 924.3203
- Mol weight: 924.87

Reactions
- Cobalt-dihydro-precorrin 6 + S-Adenosyl-L-methionine <=> this compound + S-Adenosyl-L-homocysteine + CO2 (R07774, EC 2.1.1.196)
- this compound + S-Adenosyl-L-methionine <=> Cobalt-precorrin 8 + S-Adenosyl-L-homocysteine (R07775, EC 2.1.1.289)

Pathways
- Porphyrin metabolism (map00860)
- Metabolic pathways (map01100)
- Biosynthesis of cofactors (map01240)

Modules
- Cobalamin biosynthesis, anaerobic, uroporphyrinogen III => sirohydrochlorin => cobyrinate a,c-diamide (M00924)

The compound described above: Cobalt-precorrin 7
KEGG compound C16244

Cross-references
- PubChem: 47205552
